An enzyme

This enzyme is Transferred to 3.3.2.9 and 3.3.2.10.
EC 4.2.1.64
Class: Lyases > Carbon-oxygen lyases > Hydro-lyases

[Comment]
- Transferred entry: arene-oxide hydratase. Now known to comprise two enzymes, microsomal epoxide hydrolase (EC 3.3.2.9) and soluble epoxide hydrolase (EC 3.3.2.10)

[History]
- EC 4.2.1.64 created 1972, deleted 1978
